Glycolate biosynthesis in Colwellia psychrerythraea (strain 34H / ATCC BAA-681) (Vibrio psychroerythus)

Class: Organic acid metabolism

Sub-pathway: glycolate from 2-phosphoglycolate
Step 1 of 1: Phosphoglycolate phosphatase, gene CPS_0261, UniProt Q48A85, EC 3.1.3.18
  2-phosphoglycolate + H2O = glycolate + phosphate [RHEA:14369]
  Cofactors: Mg(2+)
  Function: Specifically catalyzes the dephosphorylation of 2-phosphoglycolate. Is involved in the dissimilation of the intracellular 2-phosphoglycolate formed during the DNA repair of 3'-phosphoglycolate ends, a major class of DNA lesions induced by oxidative stress.
  Evidence for the pathway: by sequence model
